HILPDA: innate immunity interactions
Curated in InnateDB. Organism: Homo sapiens.

ASNA1 interacts with HILPDA (physical association). two hybrid, PMID 25416956
HIF1A interacts with HILPDA (physical association). chromatin immunoprecipitation assay, epithelial cell, embryonic kidney cell line, PMID 25889814
SOX11 interacts with HILPDA (physical association; HILPDA dna). chromatin immunoprecipitation assay, mantle cell lymphoma cell, PMID 24681958